MNXR181589: alcohol dehydrogenase [NAD(P)+]

Reaction: NADH (MNXM10) + H(+) (MNXM1) + levopimaradienal (MNXM734867) = isopimara-7,15-dienol (MNXM738434) + NAD(+) (MNXM8)
Mass and charge balanced.
Compounds:
- NADH (MNXM10; chebi:57945), C21H27N7O14P2, charge -2, SMILES NC(=O)C1=CN([C@@H]2O[C@H](COP(=O)([O-])OP(=O)([O-])OC[C@H]3O[C@@H](N4C=NC5=C4N=CN=C5N)[C@H](O)[C@@H]3O)[C@@H](O)[C@H]2O)C=CC1
- H(+) (MNXM1; mnx:PROTON), H, charge 1, SMILES [H+]
- levopimaradienal (MNXM734867; metacycM:CPD-8707), C20H30O, charge 0, SMILES CC(C)C1=CC[C@H]2C(=C1)CCC1[C@]2(C)CCC[C@@]1(C)C=O
- isopimara-7,15-dienol (MNXM738434; chebi:52484), C20H32O, charge 0, SMILES C=C[C@@]1(C)CC[C@H]2C(=CC[C@H]3[C@](C)(CO)CCC[C@]23C)C1
- NAD(+) (MNXM8; chebi:57540), C21H26N7O14P2, charge -1, SMILES NC(=O)C1=CC=C[N+]([C@@H]2O[C@H](COP(=O)([O-])OP(=O)([O-])OC[C@H]3O[C@@H](N4C=NC5=C4N=CN=C5N)[C@H](O)[C@@H]3O)[C@@H](O)[C@H]2O)=C1
EC numbers: 1.1.1.71 (alcohol dehydrogenase [NAD(P)(+)])

The same reaction in each source database:
- ModelSEED rxn36263 (alcohol dehydrogenase [NAD(P)+]; ALCOHOL-DEHYDROGENASE-NADP+-RXN.c.metaexp.CPD-8707_CPD-8726_NAD_NADH; alcohol dehydrogenase [NAD(P)]; alcohol:NAD(P)+ oxidoreductase; aldehyde reductase (NADPH/NADH); retinal reductase): NAD + Isopimaradienol = NADH + H+ + levopimaradienal
